Possible Homo sapiens genes, matched automatically to the figure's text: PIK3CA, PIK3CG, PIK3R3, PIK3R4, PIK3CB, PIK3CD, PIK3R5, PIK3R6, MTOR, PRKAG2, PRKAA1, PRKAA2, PRKAB1, PRKAB2, PRKAG1, PRKAG3, ULK1, PIK3C3

Caption: Mechanisms involved in autophagy process. After inhibition of the mTOR or activation of the AMPK signaling pathway, the autophagy process is activated. AMPK = adenosine monophosphate-activated protein kinase; ATP = adenosine triphosphate; mTOR = mammalian target of rapamycin; PI3K = phosphatidylinositol-3-kinase; ULK1 = Unc-51 like autophagy activating kinase 1; Vps = vacuolar protein sorting.
Paper: Exercise-mediated regulation of autophagy in the cardiovascular system. Lijun Wang, et al. J Sport Health Sci. 2020 May;9(3):203-210. PMC7242217, F1
Pathway figure: Mechanisms involved in autophagy process
